Relations of Homo sapiens YKT6 in PhosphoSitePlus, through Pathway Commons

YKT6 has its phosphorylation controlled by PRKCI [PMID 23312004, 25850435, 33723042].